Pathway: CTP biosynthesis via de novo pathway
Organism: Chloroflexus aurantiacus (strain ATCC 29366 / DSM 635 / J-10-fl)

Class: Pyrimidine metabolism

Sub-pathway: CTP from UDP
Step 2 of 2: CTP synthase, gene pyrG (Caur_1122), UniProt A9WJ75, EC 6.3.4.2
  UTP + L-glutamine + ATP + H2O = CTP + L-glutamate + ADP + phosphate + 2 H(+) [RHEA:26426]
  L-glutamine + H2O = L-glutamate + NH4(+) [RHEA:15889]
  UTP + NH4(+) + ATP = CTP + ADP + phosphate + 2 H(+) [RHEA:16597]
  Regulation: Allosterically activated by GTP, when glutamine is the substrate; GTP has no effect on the reaction when ammonia is the substrate. The allosteric effector GTP functions by stabilizing the protein conformation that binds the tetrahedral intermediate(s) formed during glutamine hydrolysis. Inhibited by the product CTP, via allosteric rather than competitive inhibition.
  Evidence for the pathway: by sequence model
